A KEGG ortholog group

Pathways
* Insulin secretion (map04911)
* GnRH secretion (map04929)

Functional classification
* KEGG Orthology (KO) > Brite Hierarchies > Protein families: signaling and cellular processes > Ion channels
* Ion channels > Voltage-gated cation channels > Potassium channel, calcium- and sodium-activated (KCa/KNa)

This ortholog is potassium intermediate/small conductance calcium-activated channel subfamily N member 1.
KEGG ortholog K04942
Symbol: KCNN1, KCA2.1

Genes in model organisms
* Homo sapiens (human): KCNN1
* Mus musculus (house mouse): Kcnn1
* Rattus norvegicus (rat): Kcnn1
* Danio rerio (zebrafish): kcnn1a

Cross-references
* GO: 0016286
* TC: 1.A.1.16.6

References
* Tuteja D et al. Cardiac small conductance Ca2+-activated K+ channel subunits form heteromultimers via the coiled-coil domains in the C termini of the channels. Circ Res 107:851-9 (2010) PMID:20689065
* Kohler M et al. Small-conductance, calcium-activated potassium channels from mammalian brain. Science 273:1709-14 (1996) PMID:8781233
